Left side:
- N-(9Z,12Z,15Z)-octadecatrienoylglycine [N-(9Z,12Z,15Z)-octadecatrienoylglycinate]: CHEBI:142679; formula C20H32NO3, charge -1; SMILES CC/C=C\C/C=C\C/C=C\CCCCCCCC(=O)NCC(=O)[O-]
- O2 [dioxygen]: CHEBI:15379; formula O2, charge 0; SMILES O=O
- 2 x L-ascorbate: CHEBI:38290; formula C6H7O6, charge -1; SMILES O=C1O[C@H]([C@@H](O)CO)C([O-])=C1O
Right side:
- N-(9Z,12Z,15Z)-octadecatrienoyl-(2S)-hydroxyglycine [N-(9Z,12Z,15Z)-octadeca-9,12,15-trienoyl-(2S)-hydroxyglycinate]: CHEBI:142697; formula C20H32NO4, charge -1; SMILES CC/C=C\C/C=C\C/C=C\CCCCCCCC(=O)N[C@@H](O)C(=O)[O-]
- H2O [water]: CHEBI:15377; formula H2O, charge 0; SMILES O
- 2 x monodehydro-L-ascorbate radical [monodehydro-L-ascorbate(1−)]: CHEBI:59513; formula C6H6O6, charge -1; SMILES [O]C1=C([O-])C(=O)O[C@@H]1[C@@H](O)CO
Reaction SMILES (left to right): CC/C=C\C/C=C\C/C=C\CCCCCCCC(=O)NCC(=O)[O-].[H][C@]1([C@@H](O)CO)OC(=O)C(O)=C1[O-].[H][C@]1([C@@H](O)CO)OC(=O)C(O)=C1[O-].O=O>>CC/C=C\C/C=C\C/C=C\CCCCCCCC(=O)N[C@@H](O)C(=O)[O-].[H][C@]1([C@@H](O)CO)OC(=O)C([O-])=C1[O].[H][C@]1([C@@H](O)CO)OC(=O)C([O-])=C1[O].[H]O[H]
Status: approved, chemically balanced.

Enzymes curated in Swiss-Prot (4 proteins, 4 organisms):
- Rattus norvegicus (Rat): Pam, Peptidylglycine alpha-amidating monooxygenase (P14925; experimental; PMID:10079066)
- Bos taurus (Bovine): PAM, Peptidyl-glycine alpha-amidating monooxygenase (P10731; by similarity)
- Homo sapiens (Human): PAM, Peptidyl-glycine alpha-amidating monooxygenase (P19021; by similarity)
- Mus musculus (Mouse): Pam, Peptidyl-glycine alpha-amidating monooxygenase (P97467; by similarity)

Literature: PMID:10079066

These participants make up RHEA:58548: N-(9Z,12Z,15Z)-octadecatrienoylglycine + 2 L-ascorbate + O2 = N-(9Z,12Z,15Z)-octadecatrienoyl-(2S)-hydroxyglycine + 2 monodehydro-L-ascorbate radical + H2O
Specific form of: an N-acylglycine + 2 L-ascorbate + O2 = an N-acyl-(2S)-hydroxyglycine + 2 monodehydro-L-ascorbate radical + H2O (RHEA:59296)
